Automatic matches of the figure's words to Homo sapiens gene names (unchecked): TSLP, IL6, REL, RELA, SYT1, GORASP1, WNK1, CD40, ARHGEF7, ASCC1, H3P40, IGHE, STAT3, NFKB1, SPACA9, SPG21, IL4, IL13

Caption: Schematic diagram for the effects of SDBS on AD-like inflammation. SDBS decreased mast cell infiltration and serum IgE levels, reduced serum TSLP and IL-6 levels and inhibited cutaneous Tslp, Il6, Il4, and Il13 mRNA expression. The suppressing effects of SDBS were highly associated with underlying NF-κB/MAPK pathway in a STAT3-dependent manner
Paper: The anionic surfactant Sodium Dodecyl Benzene Sulfonate alleviates inflammatory responses in atopic dermatitis via NFκB/MAPK pathways in a STAT3-dependent manner. Han Zhang, et al. Sci Rep. 2025;15(NA). PMC12314043, F5
Pathway figure: Schematic diagram for the effects of SDBS on AD-like inflammation
